MNXR205069: reaction in the MetaNetX namespace

Reaction: tetracosapentaenoic acid, n-6 (MNXM1560767) [side 1] + H(+) (MNXM1) [side 2] + ADP (MNXM40333) [side 2] + phosphate (MNXM9) [side 2] = tetracosapentaenoic acid, n-6 (MNXM1560767) [side 2] + ATP (MNXM3) [side 2] + H2O (WATER) [side 2]
Mass and charge balanced. Transport between compartments.

The same reaction in each source database:
- VMH HMR_0423: Water [cytosol] + ATP [cytosol] + tetracosapentaenoic acid, n-6 [cytosol] => h [cytosol] + ADP [cytosol] + hydrogenphosphate [cytosol] + tetracosapentaenoic acid, n-6 [extracellular]
